Organism: Homo sapiens

Regulation collected from pathway and interaction resources:
- PPP2CA (Serine/threonine-protein phosphatase 2A catalytic subunit alpha isoform) acts on [this gene product] [DEPOD, HINT, IntAct, Lit-BM-17, Wang; PMID 10866685, 18782753, 26496610, 27880917, 28330616, 32315618, 33961781, 35271311, 7592815, 20220139, 26811472, 8703017]
- EIF2AK2 (Interferon-induced, double-stranded RNA-activated protein kinase) activates [this gene product] [BioGRID, HINT, HPRD, PhosphoPoint, PhosphoSite, RLIMS-P, SIGNOR, iPTMnet, phosphoELM; PMID 10866685, 15229216, 18957415]
- PPP2CB (Serine/threonine-protein phosphatase 2A catalytic subunit beta isoform) acts on [this gene product] [DEPOD, HINT, Wang; PMID 10866685, 27880917, 33961781]
- PRKCA (Protein kinase C alpha type) inhibits [this gene product] [HPRD, NetworKIN, PhosphoSite, SIGNOR, iPTMnet, phosphoELM; PMID 17570479, 24225947]
- ANK2 (Ankyrin-2) activates [this gene product] [SIGNOR; PMID 19840192]
- CSNK1A1 (Casein kinase I isoform alpha) acts on [this gene product] [HPRD, PhosphoPoint; PMID 12062430]
- JAK2 (Tyrosine-protein kinase JAK2) acts on [this gene product] [HPRD, PhosphoPoint; PMID 8702385]
- NEK1 (Serine/threonine-protein kinase Nek1) acts on [this gene product] [HPRD, PhosphoPoint; PMID 14690447]
- Signalling regulators without a cited paper, each activates [this gene product]: CDK4, FZD5, LRP6, WNT3A [Wang]
- AR (Androgen receptor) regulates transcription of [this gene product] [HTRIdb; PMID 20610535]
- FOXP3 (Forkhead box protein P3) regulates transcription of [this gene product] [HTRIdb; PMID 20554955]
- hsa-miR-1-3p targets the mRNA of [this gene product] [miRTarBase; PMID 19131648]
- Phosphorylation at Ser28 by EIF2AK2 [HPRD, KEA, PhosphoSite, RLIMS-P, SIGNOR, phosphoELM; PMID 10866685, 18957415]
- Phosphorylation at Ser41 by PRKCA [HPRD, PhosphoSite, SIGNOR, phosphoELM; PMID 24225947]
- Binding partners, no direction known: APC [HPRD, SPIKE; PMID 10092233]; ARHGEF2 [ELM, HINT; PMID 27453045, 24525234, 33961781]; AXIN2 [HuRI, Wang]; BUB1B [ELM, HINT; PMID 23079597, 23345399, 23789096, 27350047, 27453045, 27998540, 37219487]; C1orf21 [HINT, HuRI, IntAct; PMID 33961781, 32296183]; CHEK2 [ELM, HINT, HPRD, IntAct, Lit-BM-17; PMID 27453045, 15380617, 37219487]; CTLA4 [HPRD, Lit-BM-17; PMID 11994459]; DZIP1 [HINT, HuRI, IntAct; PMID 21878643, 32296183]; GNL3 [HPRD, Lit-BM-17, SPIKE; PMID 16097049, 17145710]; MOS [HINT, HuRI, IntAct; PMID 32707033, 32296183]; PPP2R1A [HINT, HPRD, IntAct, SPIKE, Wang; PMID 11856313, 12370081, 17245430, 18782753, 26496610, 28330616, 32315618, 33961781, 7592815]; PPP2R1B [HINT, IntAct, Wang; PMID 12370081, 17540176, 33961781]; PPP2R5C [BioGRID, Wang; PMID 11929880]; PPP2R5D [SPIKE, Wang; PMID 17145710]; SGO1 [HINT, HPRD, IntAct, SPIKE, Wang; PMID 16541025, 33961781, 16541024, 17145710]; SGO2 [HINT, IntAct, SPIKE; PMID 16541025, 33961781, 17145710]

Intercellular roles and location: intracellular

Target: PPP2R5A
Identifier: Q15172
Protein name: Serine/threonine-protein phosphatase 2A 56 kDa regulatory subunit alpha isoform